Regulated operon: yuzC
Organism: Bacillus subtilis 168
Source: DBTBS 4.1

Genes
Genes Synonyms Direction Genome position Function COG ID
yuzC
+ 3257693..3258061

 

Operon evidence: upstream and downstream genes are in the opposite direction
Reference: Eichenberger P, et al. (2003), Genbank AF008220
Comments: The 3' ends of the yuzC and the converging yuxH coding regions overlap. A terminator for yuxH was found experimentally downstream of yuzC.

Promoters

Binding factor Regulation Location Absolute position Binding seq.(cis-element) Experimental evidence
SigE Promoter -37:+13 3257629..3257678 TTTGTCATATTCGGCAATTAGGGATCTATACATATAGAAACATCCTTTTT Eichenberger P, et al. (2003): AR, 5'-RACE-PCR
Kuwana R, et al. (2002): SDS-PAGE, RG

Terminator

No Data
